MNXR201832: reaction in the MetaNetX namespace

Reaction: (R)-benzodiazepinedione (MNXM1100947) + 2 diphosphate (MNXM11) + H(+) (MNXM1) + 2 AMP (MNXM728294) = anthranilate (MNXM188) + 2 ATP (MNXM3) + L-tryptophan (MNXM741553)
Mass and charge balanced.

The same reaction in each source database:
- Rhea 73003: anthranilate + L-tryptophan + 2 ATP = (R)-benzodiazepinedione + 2 AMP + 2 diphosphate + H(+)
